Organism: Rattus norvegicus
Source: PhosphoSitePlus kinase-substrate dataset
Notation: residue and position, then seven residues on each side, with modifiable residues in lower case

Substrates (1):
- Eef2 (eukaryotic translation elongation factor 2): T57 RAGEtRFtDtRKDEQ in GTP_EFTU (in vivo and in vitro)

Kinase: Eef2k (eukaryotic elongation factor-2 kinase)
